MNXR182064: quinone reductase

Reaction: H(+) + plastoquinone-9 + NADPH = NADP(+) + plastoquinol-9
Mass and charge balanced.
EC numbers: 1.6.5.2 (NAD(P)H dehydrogenase (quinone))

The same reaction in each source database:
- ModelSEED rxn36824 (quinone reductase; DT-diaphorase; NAD(P)H dehydrogenase; NAD(P)H dehydrogenase (quinone); NAD(P)H menadione reductase; NAD(P)H-quinone dehydrogenase; NAD(P)H-quinone oxidoreductase; NAD(P)H2 dehydrogenase (quinone); NAD(P)H: (quinone-acceptor)oxidoreductase; NAD(P)H: menadione oxidoreductase; NAD(P)H:(quinone-acceptor) oxidoreductase; NAD(P)H:quinone oxidoreductase; NADH-menadione reductase; NQO1; NQOR-RXN.c.metaexp.CPD-12829_NADP_NADPH_PLASTOQUINONE-9; QR1; dehydrogenase, reduced nicotinamide adenine dinucleotide (phosphate, quinone); diaphorase; flavoprotein NAD(P)H-quinone reductase; menadione oxidoreductase; menadione reductase; naphthoquinone reductase; p-benzoquinone reductase; phylloquinone reductase; reduced NAD(P)H dehydrogenase; reduced nicotinamide-adenine dinucleotide (phosphate) dehydrogenase; viologen accepting pyridine nucleotide oxidoreductase; vitamin K reductase; vitamin-K reductase): NADPH + H+ + Plastoquinone A = NADP + Plastoquinol-9
- ModelSEED rxn36902 (quinone reductase; DT-diaphorase; NAD(P)H dehydrogenase; NAD(P)H dehydrogenase (quinone); NAD(P)H menadione reductase; NAD(P)H-quinone dehydrogenase; NAD(P)H-quinone oxidoreductase; NAD(P)H2 dehydrogenase (quinone); NAD(P)H: (quinone-acceptor)oxidoreductase; NAD(P)H: menadione oxidoreductase; NAD(P)H:(quinone-acceptor) oxidoreductase; NAD(P)H:quinone oxidoreductase; NADH-menadione reductase; NQO1; NQOR-RXN.d.metaexp.CPD-12829_NADP_NADPH_PLASTOQUINONE-9; QR1; dehydrogenase, reduced nicotinamide adenine dinucleotide (phosphate, quinone); diaphorase; flavoprotein NAD(P)H-quinone reductase; menadione oxidoreductase; menadione reductase; naphthoquinone reductase; p-benzoquinone reductase; phylloquinone reductase; reduced NAD(P)H dehydrogenase; reduced nicotinamide-adenine dinucleotide (phosphate) dehydrogenase; viologen accepting pyridine nucleotide oxidoreductase; vitamin K reductase; vitamin-K reductase): NADPH + H+ + Plastoquinone A = NADP + Plastoquinol-9
